Organism: Homo sapiens
Type: enzyme
EC: 3.4.17.20
Location: Secreted
General function: Involved in metallocarboxypeptidase activity
Specific function: Cleaves C-terminal arginine or lysine residues from biologically active peptides such as kinins or anaphylatoxins in the circulation thereby regulating their activities
Domains: Peptidase_M14 (PF00246), Propep_M14 (PF02244)

## Associated metabolites
Zinc; Fibrin

## Gene Ontology
Function: cation binding; carboxypeptidase activity; metallocarboxypeptidase activity; exopeptidase activity; peptidase activity, acting on l-amino acid peptides; peptidase activity; zinc ion binding; transition metal ion binding; hydrolase activity; catalytic activity; binding; metal ion binding; ion binding
Process: macromolecule metabolic process; metabolic process; protein metabolic process; proteolysis

## References
PMID 19159218, PMID 14702039, PMID 15489334, PMID 16335952, PMID 15057823, PMID 1939207, PMID 16445295

Protein: Carboxypeptidase B2 (gene CPB2, UniProt Q96IY4, HMDBP10016, locus 13q14.11); also called CPU, Carboxypeptidase U, Plasma carboxypeptidase B, TAFI, Thrombin-activable fibrinolysis inhibitor, pCPB